XAF1 (XIAP associated factor 1)
Signalling relations curated in SPIKE. Organism: Homo sapiens.

- Downstream: XAF1 inhibits (-) XIAP by physical interaction [Chawla-Sarkar 2003, PMID 12766484]